One subsystem of Curated model of A. baumannii ATCC 19606 (BioModels MODEL2406250008), a genome-scale metabolic model of Acinetobacter baumannii ATCC 19606 = CIP 70.34 = JCM 6841: 1 reaction and 2 genes.

- Fumarate + H2O <=> (S)-Malate in the cytoplasm. (S)-malate hydro-lyase (fumarate-forming) (EC 4.2.1.2), encoded by PROKKA_02635 or PROKKA_00636.

Genes: PROKKA_02635, PROKKA_00636

Subsystem: Citrate cycle (TCA cycle); rn00620 Pyruvate metabolism; rn00720 Carbon fixation pathways in prokaryotes; rn01100 Metabolic pathways; rn01110 Biosynthesis of secondary metabolites; rn01120 Microbial metabolism in diverse environments; rn01200 Carbon metabolism